Automatic matches of the figure's words to Homo sapiens gene names (unchecked): FASN, ELOVL6, SCD

Caption: Main biosynthetic pathway of saturated and monounsaturated fatty acids. The main biosynthetic product of fatty acid synthase (FASN) is 16:0, but saturated fatty acids of 12 and 14 carbon atoms are also produced. ACC indicates acetyl-CoA carboxylase; ELOVL6, fatty acid elongase; and SCD, stearoyl-CoA desaturase.
Paper: Blood Levels of Saturated and Monounsaturated Fatty Acids as Markers of De Novo Lipogenesis and Risk of Prostate Cancer. Jorge E. Chavarro, et al. Am J Epidemiol. 2013 Oct 15;178(8):1246-1255. PMC3792734, F1
Pathway figure: Main biosynthetic pathway of saturated and monounsaturated fatty acids
